Acyl-CoA synthetase family member 2, mitochondrial (gene ACSF2, UniProt Q96CM8, HMDBP11002, locus 17q21.33)

Organism: Homo sapiens
Type: enzyme
EC: 6.2.1.2
Location: Mitochondrion (Potential)
General function: Involved in catalytic activity
Specific function: Acyl-CoA synthases catalyze the initial reaction in fatty acid metabolism, by forming a thioester with CoA. Has some preference toward medium-chain substrates. Plays a role in adipodyte differentiation
Domains: AMP-binding (PF00501)

Associated metabolites:
Palmityl-CoA; Heptadecanoyl CoA; Stearoyl-CoA; Eicosanoyl-CoA; Acetyl-CoA; Propionyl-CoA; Butyryl-CoA; Pentanoyl-CoA; Heptanoyl-CoA; Octanoyl-CoA; Nonanoyl-CoA; Decanoyl-CoA (n-C10:0CoA); Undecanoyl-CoA; Lauroyl-CoA; Tetracosanoyl-CoA; Crotonoyl-CoA; Glutaconyl-CoA; trans-2-Hexenoyl-CoA; (2E)-Octenoyl-CoA; (2E)-Decenoyl-CoA; (2E)-Tetradecenoyl-CoA; 3Z-dodecenoyl-CoA; (2E)-Dodecenoyl-CoA; Isobutyryl-CoA; 2-Methylhexanoyl-CoA; Isovaleryl-CoA; Pristanoyl-CoA; 2-Methylbutyryl-CoA; Acrylyl-CoA; (2E)-Hexadecenoyl-CoA; trans-Octadec-2-enoyl-CoA; Hexanoyl-CoA

Gene Ontology:
Function: catalytic activity
Process: metabolic process

References:
PMID 14702039, PMID 15489334, PMID 19608861, PMID 12975309, PMID 17762044, PMID 16380219